Genome-Wide DNA Methylation Analysis of Chinese Patients with Systemic Lupus Erythematosus Identified Hypomethylation in Genes Related to the Type I Interferon Pathway
Genome-Wide DNA Methylation Analysis of Chinese Patients with Systemic Lupus Erythematosus Identified Hypomethylation in Genes Related to the Type I Interferon Pathway. Kit San Yeung, et al. PLoS One. 2017;12(1):e0169553. PMC5234836, F5

The differentially hypomethylated genes found in the 450k microarray study were input into GeneMANIA for co-expression analysis, which revealed that they are related to type I interferon pathways, including “response to type I interferon” (FDR = 1.45e-34), “type I interferon-mediated signaling pathway” (FDR = 1.45e-34) and “cellular response to type I interferon” (FDR = 1.45e-34). Genes identified in these three co-expression pathways are overlapped with each other and are indicated in blue circles. Black circles indicate the differentially hypomethylated genes found in the 450k microarray, whereas circles with alternating black and blue stripes indicate hypomethylated genes that are overrepresented in type 1 interferon pathways.

Text mining of the figure suggests these Homo sapiens genes: EIF2AK2, IFIT2, ACOXL, OASL, DDX60, OAS1, IFIT1, TRIM22, LGALS3BP, IFI6, MX1, IFIT3, XAF1, HERC5, OAS2, PLSCR1, RSAD2, MX2, ISG15, SP110, TGFA, OAS3, PARP9, GGT1, IRF7, IRF9, DTX3L, IFITM1, PARP14, NLRC5, RABGAP1L
